RBX1: pathway-derived functional interactions
Reactome functional interaction network. Organism: Homo sapiens.

RBX1 acts on [catalysis, same complex, shared input] GLI2, GLI3, NFKB1, NFKBIA, RELA, UBE2A.
RBX1 acts on [catalysis] GLI1, NF1, NOTCH4, ORC1, SPRED1, STAT2, SUFU.
RBX1 acts on and is acted on by [catalysis, same complex, shared input] BTRC, CCDC22, CCNF, COMMD1, CUL1, CUL2, CUL3, DCUN1D3, ELOB, ELOC, FBXL12, FBXL13, FBXL14, FBXL15, FBXL16, FBXL18, FBXL19, FBXL20, FBXL21P, FBXL22, FBXL3, FBXL4, FBXL5, FBXL7, FBXL8, FBXO10, FBXO11, FBXO15, FBXO17, FBXO2, FBXO21, FBXO22, FBXO27, FBXO30, FBXO31, FBXO32, FBXO4, FBXO40, FBXO41, FBXO44, FBXO6, FBXO7, FBXO9, FBXW10, FBXW11, FBXW12, FBXW2, FBXW4, FBXW5, FBXW7, FBXW8, FBXW9, KEAP1, LMO7, SKP1, SKP2, VHL.
RBX1 acts on and is acted on by [catalysis, shared input] DTX3L, HECTD2, HERC5, HERC6, HUWE1, LONRF1, MIB2, MYLIP, NEDD4L, RBBP6, RBCK1, RLIM, RNF114, RNF115, RNF144B, RNF19A, RNF19B, RNF213, RNF217, SIAH1, SIAH2, SMURF2, SPSB1, TRIM21, TRIM36, TRIM69, TRIP12, UBR2, UNKL, WSB1, ZNRF1, ZNRF2.
RBX1 is acted on by [activation] ACTB, ACTL6A, ACTR5, ACTR8, DZIP1, ELL, INO80, INO80B, INO80C, INO80D, INO80E, MCRS1, NFRKB, RUVBL1, TFPT, YY1.
RBX1 is acted on by [catalysis, inhibition, same complex, shared input] DCUN1D1, EPAS1, HIF1A, HIF3A, NEDD8, NFE2L2, RPS27A, UBA52, UBB, UBC, UBE2M.
RBX1 is acted on by [catalysis, same complex] COPS2, COPS3, COPS4, COPS5, COPS6, COPS7A, COPS7B, COPS8, GPS1.
RBX1 is acted on by [catalysis] ADRM1, LIG1, LIG3, MAPK1, PSMA1, PSMA2, PSMA3, PSMA4, PSMA5, PSMA6, PSMA7, PSMB1, PSMB2, PSMB3, PSMB4, PSMB5, PSMB6, PSMB7, PSMC1, PSMC2, PSMC3, PSMC4, PSMC5, PSMC6, PSMD1, PSMD11, PSMD12, PSMD13, PSMD14, PSMD2, PSMD3, PSMD6, PSMD7, PSMD8, RNF111, SEM1, XRCC1.
RBX1 is functionally linked, without direction, to [catalysis, inhibition, same complex, shared input] UBE2D1.
RBX1 is functionally linked, without direction, to [catalysis, inhibition, shared input] UBE2D2, UBE2D3.
RBX1 is functionally linked, without direction, to [catalysis, inhibition] BIRC5.
RBX1 is functionally linked, without direction, to [same complex, same reaction, shared input] AMER1, CCDC8, CSH1, CUL7, GH1, GH2, JAK2, OBSL1, PRL, PRLR, SQSTM1, UBXN7.
RBX1 is functionally linked, without direction, to [same complex, same reaction] CUL9.
RBX1 is functionally linked, without direction, to [same complex, shared input] APC, APOBEC3G, AQR, AURKA, AXIN1, BACH1, CAND1, CCNH, CDK7, CETN2, CHD1L, CRY1, CRY2, CSNK1A1, CTNNB1, DVL2, DVL3, ERCC1, ERCC2, ERCC3, ERCC4, ERCC5, ERCC6, FBXL17, GSK3B, GTF2H1, GTF2H2, GTF2H3, GTF2H4, GTF2H5, ISY1, MAP1LC3B, MNAT1, NOTCH1, NPLOC4, NPM1, PARP1, PCNA, PER1, PER2, POLD1, POLD2, POLD3, POLD4, POLK, POLR2A, POLR2B, POLR2C, POLR2D, POLR2E, POLR2F, POLR2G, POLR2H, POLR2I, POLR2J, POLR2K, POLR2L, PPIE, PRPF19, RAD23B, RFC1, RFC2, RFC3, RFC4, RFC5, ROBO3, RPA1, RPA2, RPA3, RUNX2, SESN1, SESN2, TCEA1, UFD1, USP7, UVSSA, VCP, XAB2, XPA, XPC, ZNF830.
RBX1 is functionally linked, without direction, to [same complex] BTBD1, BTBD6, CKS1B, COP1, CUL4A, CUL4B, CUL5, DCAF10, DCAF11, DCAF13, DCAF16, DCAF17, DCAF4, DCAF5, DCAF6, DCAF7, DCAF8, DDA1, DDB1, DDB2, DTL, EGLN1, EGLN3, ERCC8, FEM1A, FEM1B, FEM1C, GAN, GLMN, KBTBD13, KBTBD6, KBTBD7, KBTBD8, KCTD6, KCTD7, KLHL11, KLHL12, KLHL13, KLHL2, KLHL20, KLHL21, KLHL22, KLHL25, KLHL3, KLHL41, KLHL42, KLHL5, KLHL9, LIMD1, LRR1, LRRC41, RBBP5, RBBP7, SAE1, SOCS1, SOCS3, SPOP, SUMO1, SUMO2, SUMO3, WDR5, WDTC1, ZBTB16, ZC3HC1, ZSWIM8.
RBX1 is functionally linked, without direction, to [same reaction] BRCA1, CDKN1A, DPP3, PALB2.
RBX1 is functionally linked, without direction, to [shared input] UBE2N, UBE2V2.
RBX1 is inhibited by (-) [inhibition] MUL1.